tether containing UBX domain for GLUT4
KEGG ortholog K15627
Symbol: ASPSCR1, ASPL

[Pathways]
- Transcriptional misregulation in cancer (map05202)

[Diseases]
- Alveolar soft part sarcoma (H00051)

[Genes in model organisms]
- Homo sapiens (human): ASPSCR1
- Mus musculus (house mouse): Aspscr1
- Drosophila melanogaster (fruit fly): CG33722
- Caenorhabditis elegans (nematode): asps-1
- Arabidopsis thaliana (thale cress): PUX1
- Rattus norvegicus (rat): Aspscr1
- Danio rerio (zebrafish): aspscr1
- Oryza sativa japonica (Japanese rice): 4336208

[References]
- Ladanyi M et al. The der(17)t(X;17)(p11;q25) of human alveolar soft part sarcoma fuses the TFE3 transcription factor gene to ASPL, a novel gene at 17q25. Oncogene 20:48-57 (2001) doi:10.1038/sj.onc.1204074
- Aisner SC et al. Primary alveolar soft part sarcoma of fibula demonstrating ASPL-TFE3 fusion: a case report and review of the literature. Skeletal Radiol 37:1047-51 (2008) doi:10.1007/s00256-008-0540-6
